Tartronic acid (cpd01539) in ModelSEED biochemistry

formula C3H2O5, charge -2, mass 118.0; SMILES O=C([O-])C(O)C(=O)[O-]; InChIKey ROBFUDYVXSDBQM-UHFFFAOYSA-L

Synonyms: 2-Hydroxymalonate; 2-Hydroxymalonic acid; 2-Tartronic acid; 2-hydroxymalonate; Hydroxymalonate; Hydroxymalonic acid; TARTRONATE; hydroxymalonate

KEGG C02287; MetaCyc HYDROXYMALONATE; ChEBI 17649

Consumed in:
- NAD + Tartronic acid <=> NADH + H+ + Oxomalonate (rxn02126, EC 1.1.1.167)
- Sinapoyl-CoA + Tartronic acid <=> CoA + Sinapoyltartronate (rxn02787, EC 2.3.1.106)